Organism: Saccharolobus islandicus (strain M.16.4 / Kamchatka #3) (Sulfolobus islandicus)

Sub-pathway: GMP from XMP (L-Gln route)
Step 1 of 1: GMP synthase [glutamine-hydrolyzing] subunit B, gene guaAB (M164_2138), UniProt C4KJU6, EC 6.3.5.2
  XMP + L-glutamine + ATP + H2O = GMP + L-glutamate + AMP + diphosphate + 2 H(+) [RHEA:11680]
  Function: Catalyzes the synthesis of GMP from XMP.
  Evidence for the pathway: by sequence model

Pathway: GMP biosynthesis (purine metabolism) in Saccharolobus islandicus (strain M.16.4 / Kamchatka #3) (Sulfolobus islandicus).
